SEED subsystem: CBSS-281309.1.peg.50

Functional roles, each with the reactions it catalyses.

Hypoxanthine-guanine phosphoribosyltransferase (EC 2.4.2.8)
  PPi + IMP <=> PRPP + HYXN (rxn00836)
  PPi + GMP <=> PRPP + Guanine (rxn00915)
  PPi + XMP <=> PRPP + XAN (rxn01544)
tRNA(Ile)-lysidine synthetase
  (nothing) <=> Protein biosynthesis (rxn13782)

Class: Clustering-based subsystems > Cell Division